CBSS-314225.3.peg.515

Functional roles, each with the reactions it catalyses.

Ribulose-phosphate 3-epimerase (EC 5.1.3.1)
  D-Ribulose5-phosphate <=> D-Xylulose5-phosphate (rxn01116)

Class: Clustering-based subsystems